lithocholoyl-CoA (cpd41542) in ModelSEED biochemistry

formula C45H70N7O18P3S, charge -4; SMILES C[C@H](CCC(=O)SCCNC(=O)CCNC(=O)[C@H](O)C(C)(C)COP(=O)([O-])OP(=O)([O-])OC[C@H]1O[C@@H](n2cnc3c(N)ncnc32)[C@H](O)[C@@H]1OP(=O)([O-])[O-])[C@H]1CC[C@H]2[C@@H]3CC[C@@H]4C[C@H](O)CC[C@]4(C)[C@H]3CC[C@]12C; InChIKey MHVCMYOMCROIEL-FYYKUXHTSA-J

Synonyms: lithocholoyl-CoA(4-); lithocholoyl-coenzyme A(4-); lithocholyl-coenzyme A(4-)

ChEBI 87438

Formed in:
- ATP + CoA + Lithocholate <=> PPi + AMP + lithocholoyl-CoA (rxn52408)
Consumed in:
- Cholate + lithocholoyl-CoA <=> Choloyl-CoA + Lithocholate (rxn52806)
- NAD + lithocholoyl-CoA <=> NADH + H+ + 3-oxocholan-24-oyl-CoA (rxn53333)
- Allocholate + lithocholoyl-CoA <=> Lithocholate + allocholoyl-CoA (rxn53562)
- Chenodiol + lithocholoyl-CoA <=> Lithocholate + Chenodeoxycholoyl-CoA (rxn53564)
- beta-Muricholate + lithocholoyl-CoA <=> Lithocholate + beta-muricholoyl-CoA (rxn53565)
- Ursodiol + lithocholoyl-CoA <=> Lithocholate + Ursodeoxycholoyl-CoA (rxn53570)